CARNS1
Organism: Homo sapiens
Identifier: A5YM72
Protein name: Carnosine synthase 1

Regulation collected from pathway and interaction resources:
1. HIF1A (Hypoxia-inducible factor 1-alpha) regulates transcription of CARNS1 [HTRIdb; PMID 19828020]
2. Binding partners, no direction known: TRIP12 [HPRD, SPIKE; PMID 12421765]

Intercellular roles and location: intracellular, transmembrane, transmembrane predicted